Organism: Arabidopsis thaliana
Source: AraCyc PMN 17

Reaction steps:
1. UDP-α-D-glucose + H2O + 2 NAD+ => UDP-α-D-glucuronate + 2 NADH + 3 H+ (EC 1.1.1.22)
   enzyme: UDP-glucose 6-dehydrogenase, encoded by AT5G15490, AT3G01010, AT3G29360, AT1G26570, AT5G39320
2. UDP-α-D-glucuronate + H+ => UDP-α-D-xylose + CO2 (EC 4.1.1.35)
   enzyme: UDP-glucuronate decarboxylase, encoded by AT2G47650; evidence: PMID 11554483
   enzyme: UDP-glucuronate decarboxylase, encoded by AT3G46440, AT2G28755, AT2G28760, AT1G08200
   enzyme: UDP-glucuronate decarboxylase, encoded by UXS1 (AT3G53520); evidence: PMID 12481102. Note: The Nicotiana tabacum UXS1 gene encodes a protein (AtUXS1) with UDP-glucuronate decarboxylase activity [PMID 12481102], involved in the conversion of UDP-glucuronate (UDP-GlcA) into UDP-xylose (UDP-Xyl). This enzyme possesses a hydrophobic N-terminal domain thought to anchor the protein in endomembranes; the C-terminus moiety of the protein supposedly faces the lumen of endomembrane compartments [PMID 12481102]. AtUXS1 has a very high substrate specificity for UDP-GlcA. UDP-glucose, UDP-galactose, UDP-mannose, GDP-glucose, GDP-mannose and UDP-galacturonate were not used as substrates [PMID 12481102]. This enzyme does not require exogenously added NAD+, although the cofactor is required for activity. It is therefore thought that NAD+ is tightly bound to the protein [PMID 12481102].
   enzyme: UDP-glucuronate decarboxylase, encoded by UXS3 (AT5G59290); inhibited by dTDP, Mn2+, UDP-α-D-xylose, UTP, Ca2+, dTTP; evidence: PMID 12481102, 15655675. Note: The Nicotiana tabacum UXS3 gene encodes a protein (AtUXS3) with UDP-glucuronate decarboxylase activity [PMID 12481102], involved in the conversion of UDP-glucuronate into UDP-xylose. Unlike AtUXS1 and AtUXS2, this enzyme does not possess a hydrophobic N-terminal domain thought to anchor the protein in endomembranes; the C-terminus moiety of the protein supposedly faces the lumen of endomembrane compartments [PMID 12481102]. AtUXS3 has a very high substrate specificity for UDP-GlcA. UDP-glucose, UDP-galactose, UDP-mannose, GDP-glucose, GDP-mannose and UDP-galacturonate were not used as substrates [PMID 12481102]. This enzyme does not require exogenously added NAD+, although the cofactor is required for activity. Moreover, the addition of NADH, NADPH or NADP+ failed to inhibit the activity of AtUXS3. It is therefore thought that NAD+ is tightly bound to the protein [PMID 12481102]. AtUXS3 has a broad pH range (pH 4.5 to 9.5) but is completely inactive at pH values below 3.2 (interestingly, at this pH, preincubation of the enzyme with NAD+ retains 60% of enzyme activity [PMID 12481102]). In addition, the enzyme also displays a broad temperature range: 22?C to 42?C. No activity was detected beyond 55?C.
   enzyme: UDP-D-apiose/UDP-D-xylose synthase 1, encoded by AXS1 (AT2G27860.1)

Genes (14): UGD3, AT3G01010, UGD2, UGD1, UDG4, UXS4, UXS5, UXS1, AT2G28755, UXS3, UXS6, AXS1, AXS2, AUD1

This is the pathway UDP-α-D-xylose biosynthesis

Identifier: PWY-4821
Pathway class: UDP-sugar Biosynthesis
Part of: UDP-sugars interconversion
Sub-pathways: UDP-α-D-glucuronate biosynthesis (from UDP-glucose)
Linked pathways: UDP-α-D-glucuronate -> UDP-α-D-glucuronate biosynthesis (from myo-inositol); UDP-α-D-xylose -> UDP-β-L-arabinose biosynthesis I (from UDP-α-D-xylose); UDP-α-D-glucose -> UDP-α-D-glucose biosynthesis
